zoniporide
Mus musculus, Comparative Toxicogenomics Database, MeSH C424422

Zoniporide results in decreased activity of protein:
- Slc9a1 (PMID 19022230)
